Relations of Homo sapiens TARBP2 in PhosphoSitePlus, through Pathway Commons

TARBP2 has its phosphorylation controlled by AKT1 [PMID 20097925, 23312004, 23749302, 24719451, 27251275, 27407113]; RPS6KB1 [PMID 20097925, 23312004, 23749302, 24719451, 27251275, 27407113]; RPS6KB2 [PMID 20097925, 23312004, 23749302, 24719451, 27251275, 27407113].